Caption: Model for signaling pathways involved in v-src induced initial closure of Cx43: The hypothetical model shown is based on the data presented here, and established (solid lines) or proposed connections (dashed lines) from other studies (see text). We have only noted the simplest model consistent with the data and literature, and more complex connections are possible. Activating effects are indicated by arrowheads (►), and inhibitory effects by lines with solid circles (●). The sites of action of the inhibitors (shown in grey rectangles) used in the current study are also indicated. The central player appears to be ERK1/2 (orange pathway). The PKC pathway (blue) can positively influence the activation of ERK1/2, but may also regulate Cx43 in a manner dependent on its very C-terminal ZO1 binding domain. PI3K (green) can contribute to src gating through PKC (and ERK?), or through Akt (light green), possibly by direct effects on Cx43 that have been reported. PI3K can also antagonize src gating of Cx43, in a yet to be defined pathway that inhibits ERK activation. Together, these pathways may serve to regulate the levels of ERK1/2 activation, perhaps keeping it within a defined range so as not to activate the negative feedback loop of ERK to the activator of Ras. However, since full activation of ERK by CA-MEK fails to induce channel closure, pathways independent of ERK, are likely to present parallel mechanisms for channel closure (dashed lines).
Paper: Co-regulation of multiple signaling mechanisms in pp60v-src induced closure of Cx43 Gap junction channels. Siddhartha S. Mitra, et al. J Membr Biol. ;245(8):495-506. PMC3561471, F8
Pathway figure: Signaling pathways involved in v-src induced initial closure of Cx43: The hypothetical model shown is based on the data presented here, and established (solid lines) or proposed connections (dashed lines) from other studies (see text)
